A mathematical model

Component parameters
  values: RT = 2577 joule per mole
Component membrane
  values: V_m = -75 millivolt, C_m = 0.009 picofarad
  d(V_m)/dtime = (I_stim - (I_Na + I_Ca + I_K + I_L + I_T + I_KCa)) / C_m
Component I_stim
  values: I_mag = 2 picoampere, t_0 = 5 millisecond, t_1 = 6 millisecond
  H_0 = {0 if time < t_0; otherwise 1}
  H_1 = {0 if time < t_1; otherwise 1}
  I_stim = I_mag * (H_0 - H_1)
Component I_Na
  values: g_Na = 0.45 nanosiemens, E_Na = 50 millivolt
  I_Na = g_Na * m^3 * h * (V_m - E_Na)
Component m
  values: m = 0, E_m = -42 millivolt, V_alpha_m = 10 millivolt, V_beta_m = 18 millivolt, alpha_m_max = 0.208 per millivolt per millisecond, beta_m_max = 2.081 per millisecond
  alpha_m = alpha_m_max * (V_m - E_m) / (1 - exp((E_m - V_m) / V_alpha_m))
  beta_m = beta_m_max * exp((E_m - V_m) / V_beta_m)
  d(m)/dtime = alpha_m * (1 - m) - beta_m * m
Component h
  values: h = 1, E_h = -41 millivolt, V_alpha_h = 14.7 millivolt, V_beta_h = 7.6 millivolt, alpha_h_max = 0.0156 per millisecond, beta_h_max = 3.382 per millisecond
  alpha_h = alpha_h_max * exp((V_m - E_h) / V_alpha_h)
  beta_h = beta_h_max / (1 + exp((E_h - V_m) / V_beta_h))
  d(h)/dtime = alpha_h * (1 - h) - beta_h * h
Component I_T
  values: R_s = 15 per nanosiemens, C_t = 0.04 picofarad
  I_T = (V_m - V_T) / R_s
Component V_T
  values: V_T = -70 millivolt
  d(V_T)/dtime = (V_m - V_T) / (R_s * C_t)
Component I_KCa
  values: g_KCa = 0.5 nanosiemens
  I_KCa = g_KCa * o * w * (V_m - E_K)
Component o
  values: o = 0.15, d_1 = 0.84, d_2 = 1, k_1 = 0.18, k_2 = 0.011, a_bar = 0.48 per millisecond, b_bar = 0.28 per millisecond
  alpha_Vm = a_bar / (1 + k_1 * exp((-2) * d_1 * 96.485 * V_m / (RT * c)))
  beta_Vm = b_bar / (1 + c / (k_2 * exp((-2) * d_2 * 96.485 * V_m / RT)))
  tau_Vm = 1 / (alpha_Vm + beta_Vm)
  o_oinf = alpha_Vm * tau_Vm
  d(o)/dtime = (o_oinf - o) / tau_Vm
Component w
  values: kd = 0.18
  w = c^5 / (c^5 + kd^5)
Component calcium_handling
  values: c = 0.15, cer = 200, alpha = 4.5e-06, k_pmca = 0.2, k_serca = 0.4 picoampere, p_leak = 0.0005 picoampere, f_er = 0.01 per picoampere per millisecond, f_cyt = 0.01 per picoampere per millisecond, v_cytver = 5
  j_mem = (-alpha) * I_Ca * k_pmca * c
  j_leak = p_leak * (cer - c)
  j_serca = k_serca * c
  j_er = j_leak - j_serca
  d(c)/dtime = f_cyt * (j_mem + j_er)
  d(cer)/dtime = (-f_er) * v_cytver * j_er
Component I_Ca
  values: g_Ca0 = 0.05 nanosiemens per millivolt, E_Ca = 50 millivolt
  g_Ca = (-g_Ca0) * V_m / (exp(0.117 * V_m) - 1)
  I_Ca = g_Ca * d^2 * (V_m - E_Ca)
Component d
  values: d = 0
  d_infinity = 1 / (1 + exp((-24.6 - V_m) / 11.3))
  tau_d = 80 * 1 / cosh((-0.031) * (V_m + 37.1))
  alpha_d = d_infinity / tau_d
  beta_d = (1 - d_infinity) / tau_d
  d(d)/dtime = alpha_d * (1 - d) - beta_d * d
Component I_L
  values: E_L = -75 millivolt, g_Lmax = 0.0024 nanosiemens
  I_L = g_Lmax * (V_m - E_L)
Component I_K
  values: E_K = -70 millivolt, g_K = 0.415 nanosiemens
  I_K = g_K * n^4 * (V_m - E_K)
Component n
  values: n = 0, E_n = -40 millivolt, V_alpha_n = 7 millivolt, V_beta_n = 40 millivolt, alpha_n_max = 0.0229 per millivolt per millisecond, beta_n_max = 0.09616 per millisecond
  alpha_n = alpha_n_max * (V_m - E_n) / (1 - exp((E_n - V_m) / V_alpha_n))
  beta_n = beta_n_max * exp((E_n - V_m) / V_beta_n)
  d(n)/dtime = alpha_n * (1 - n) - beta_n * n

This is Effect of riluzole on action potential in cultured human skeletal muscle cells (CellML model, repository ModelEngineering/ExplorerSB).

Publication: PMID 18068197

This model runs in both PCEnv and COR. It does not recreate the published results, because the published paper had an incorrect equation for I_Ca, which is corrected in this model after consultation with the model authors. In this model, I_Ca has the term (V_m - E_Ca) included to correct the model.
Abstract: Riluzole is known to be of therapeutic use in the management of amyotrophic lateral sclerosis. In this study, we investigated the effects of riluzole on ion currents in cultured differentiated human skeletal muscle cells (dHSkMCs). Western blotting revealed the protein expression of greek small letter alpha-subunits for both large-conductance Ca2+-activated K+ (BKCa) channel and Na+ channel (Nav1.5) in these cells. Riluzole could reduce the frequency of spontaneous beating in dHSkMCs. In whole-cell configuration, riluzole suppressed voltage-gated Na+ current (INa) in a concentration-dependent manner with an IC50 value of 2.3 uM. Riluzole (10 uM) also effectively increased Ca2+-activated K+ current (IK(Ca)) which could be reversed by iberiotoxin (200 nM) and paxilline (1 uM), but not by apamin (200 nM). In inside-out patches, when applied to the inside of the cell membrane, riluzole (10 uM) increased BKCa-channel activity with a decrease in mean closed time. Simulation studies also unraveled that both decreased conductance of INa and increased conductance of IK(Ca) utilized to mimic riluzole actions in skeletal muscle cells could combine to decrease the amplitude of action potentials and increase the repolarization of action potentials. Taken together, inhibition of INa and stimulation of BKCa-channel activity caused by this drug are partly, if not entirely, responsible for its muscle relaxant actions in clinical setting.
The complete original paper reference is cited below:
Effect of riluzole on action potential in cultured human skeletal muscle cells, Ya-Jean Wang, Ming-Wei Lin, An-An Lin, Sheng-Nan Wu, 2007, Life Sciences, 82, 11-20. PubMed ID: 18068197